Tyrosinase (Tyr protein, tyr, UniProt Q504L5)

Organism: not recorded

Reactions catalysed
L-Dopa + L-Tyrosine + Oxygen => Dopaquinone + L-Dopa + Water
Oxygen + 2 L-Tyrosine => L-Dopa
2 5,6-Dihydroxyindole + Oxygen => 2 Indole-5,6-quinone + 2 Water